Organism: Caulobacter sp. (strain K31)

Member: UDP-3-O-acylglucosamine N-acyltransferase, gene lpxD (Caul_2795), UniProt B0SZ11, EC 2.3.1.191
  a UDP-3-O-[(3R)-3-hydroxyacyl]-alpha-D-glucosamine + a (3R)-hydroxyacyl-[ACP] = a UDP-2-N,3-O-bis[(3R)-3-hydroxyacyl]-alpha-D-glucosamine + holo-[ACP] + H(+) [RHEA:53836]
  Evidence for the pathway: by sequence model

Pathway: LPS lipid A biosynthesis (bacterial outer membrane biogenesis) in Caulobacter sp. (strain K31).
